pinocembrin
Mus musculus, Comparative Toxicogenomics Database, MeSH C016063

Interactions in context:
- pinocembrin inhibits the reaction [Benzo(a)pyrene results in increased expression of CYP1A1 protein] (PMID 33393179)
- pinocembrin inhibits the reaction [Benzo(a)pyrene results in increased activity of GPT protein] (PMID 33393179)
- pinocembrin inhibits the reaction [Benzo(a)pyrene results in increased phosphorylation of H2AX protein] (PMID 33393179)
- pinocembrin inhibits the reaction [Benzo(a)pyrene results in increased phosphorylation of MAPK1 protein] (PMID 33393179)
- pinocembrin inhibits the reaction [Benzo(a)pyrene results in increased phosphorylation of MAPK3 protein] (PMID 33393179)
- SULT1A1 protein results in increased sulfation of pinocembrin (PMID 11181495)
- pinocembrin inhibits the reaction [Benzo(a)pyrene results in increased expression of TRP53BP1 protein] (PMID 33393179)

Effects on cell and tissue processes:
- pinocembrin inhibits the reaction [Benzo(a)pyrene results in increased inflammatory response], in Lung (PMID 33393179)
- pinocembrin inhibits the reaction [Benzo(a)pyrene results in increased L-aspartate:2-oxoglutarate aminotransferase activity], in Serum (PMID 33393179)
- pinocembrin results in increased negative regulation of apoptotic process, in Basal Forebrain, Cell Line (PMID 20133810)
